LPS lipid A biosynthesis in Aliivibrio fischeri (strain ATCC 700601 / ES114) (Vibrio fischeri)

Class: Bacterial outer membrane biogenesis

Member: Bifunctional protein GlmU, gene glmU (VF_2562), UniProt Q5E1N9, EC 2.7.7.23, 2.3.1.157
  alpha-D-glucosamine 1-phosphate + acetyl-CoA = N-acetyl-alpha-D-glucosamine 1-phosphate + CoA + H(+) [RHEA:13725]
  N-acetyl-alpha-D-glucosamine 1-phosphate + UTP + H(+) = UDP-N-acetyl-alpha-D-glucosamine + diphosphate [RHEA:13509]
  Cofactors: Mg(2+)
  Location: Cytoplasm
  Evidence for the pathway: by sequence model
Member: Lipid-A-disaccharide synthase, gene lpxB (VF_1949), UniProt Q5E3F2, EC 2.4.1.182
  a lipid X + a UDP-2-N,3-O-bis[(3R)-3-hydroxyacyl]-alpha-D-glucosamine = a lipid A disaccharide + UDP + H(+) [RHEA:67828]
  Function: Condensation of UDP-2,3-diacylglucosamine and 2,3-diacylglucosamine-1-phosphate to form lipid A disaccharide, a precursor of lipid A, a phosphorylated glycolipid that anchors the lipopolysaccharide to the outer membrane of the cell.
  Evidence for the pathway: by sequence model
Member: UDP-3-O-acylglucosamine N-acyltransferase, gene lpxD (VF_1952), UniProt Q5E3E9, EC 2.3.1.191
  a UDP-3-O-[(3R)-3-hydroxyacyl]-alpha-D-glucosamine + a (3R)-hydroxyacyl-[ACP] = a UDP-2-N,3-O-bis[(3R)-3-hydroxyacyl]-alpha-D-glucosamine + holo-[ACP] + H(+) [RHEA:53836]
  Function: Catalyzes the N-acylation of UDP-3-O-acylglucosamine using 3-hydroxyacyl-ACP as the acyl donor. Is involved in the biosynthesis of lipid A, a phosphorylated glycolipid that anchors the lipopolysaccharide to the outer membrane of the cell.
  Evidence for the pathway: by sequence model
